# C1x-C5x:*-O5x:C1x+C1z-C1x+C1z
KEGG reaction class RC03494 (atom-type changes at the reaction centre, the different atoms and the matched atoms)

Substrate-product pairs
Cucurbitadienol / 11-Oxocucurbitadienol

Reactions
Cucurbitadienol + 2 [Reduced NADPH---hemoprotein reductase] + 2 Oxygen <=> 11-Oxocucurbitadienol + 2 [Oxidized NADPH---hemoprotein reductase] + 3 H2O (R12007)
